Candidate Homo sapiens genes, from OCR of the figure and alias matching: MAPK13, CXCL13, CXCL14, CXCL3, MAPK11, MAPK10, MAPK9, ACTB, ACTC1, MAPK14, ACTG2, MAPK3, MAPK8, CXCL8, CXCL1, CXCL2, MAPK12, PPBP, CXCL10, ACTA1, CXCL12, MAPK1, ACTG1, CXCL5, ACTA2, PF4, CXCL6, CXCL11, CXCL9

Caption: Pathway alteration scores in corn1 mice vs. WT, and res vs. WT groups. The dashed-line indicates the degree of deviation between corn1 and WT mice, and the filled-line indicates the degree of deviation between res mice and WT mice. Dstn, destrin; WT, wild-type; MAPK, mitogen-activated protein kinase; corn1, Dstncorn1 mutant mice; res, serum response factor knockout in Dstncorn1 mutant mice.
Paper: Identification of functional pathways associated with the conditional ablation of serum response factor in Dstncorn1 mice. Yanan Huo, et al. Mol Med Rep. 2017 Jan;15(1):139-145. PMC5355747, F4
Pathway figure: Pathway alteration scores in corn1 mice vs
